RHEA:32423: carvone reductase

Enzyme classification: EC 1.3.99.25, carvone reductase
Equation: (1R,4R)-dihydrocarvone + A = (R)-carvone + AH2
Left side:
- (1R,4R)-dihydrocarvone [(+)-dihydrocarvone]: CHEBI:154; formula C10H16O, charge 0; SMILES C=C(C)[C@@H]1CC[C@@H](C)C(=O)C1
- A [hydrogen acceptor]: CHEBI:13193; formula R, charge 0; SMILES *
Right side:
- (R)-carvone [(−)-carvone]: CHEBI:15400; formula C10H14O, charge 0; SMILES C=C(C)[C@@H]1CC=C(C)C(=O)C1
- AH2 [hydrogen donor]: CHEBI:17499; formula H2R, charge 0; SMILES [H]*[H]
Reaction SMILES (left to right): C=C(C)[C@@H]1CC[C@@H](C)C(=O)C1.*>>C=C(C)[C@@H]1CC=C(C)C(=O)C1.[H]*[H]
Status: approved, chemically balanced.
Gene Ontology function: GO:0018494 carvone reductase activity
Cross-references: MetaCyc RXN-9403; KEGG R06373

Enzymes curated in Swiss-Prot (1 proteins, 1 organisms):
- Gluconobacter oxydans (strain 621H) (Gluconobacter suboxydans): GOX0502, NADPH:FMN-dependent ketone/quinone reductase (Q5FTL6; experimental; PMID:25561169)

Literature: PMID:10832640
